Ligand: Col4a1|Col6a1|Col2a1
Organism: Mus musculus

Receptors in cell-cell communication lists:
1. Itga10+Itgb1: listed by Baccin 2020; ecm ligand; curators' verdict: correct; PMID 16988024